Organism: Homo sapiens

Regulation collected from pathway and interaction resources:
- NRXN1 (Neurexin-1) acts on [this gene product] [CellChatDB, CellPhoneDB; PMID 32434929]
- NRXN1 (Neurexin-1-beta) acts on [this gene product] [CellChatDB, CellPhoneDB; PMID 32434929]
- NRXN2 (Neurexin-2) acts on [this gene product] [CellChatDB, CellPhoneDB; PMID 32434929]
- NRXN2 (Neurexin-2-beta) acts on [this gene product] [CellChatDB, CellPhoneDB; PMID 32434929]
- NRXN3 (Neurexin-3-beta) acts on [this gene product] [CellChatDB, CellPhoneDB; PMID 32434929]
- NRXN3 (Neurexin-3) acts on [this gene product] [CellChatDB, CellPhoneDB; PMID 32434929]
- AR (Androgen receptor) regulates transcription of [this gene product] [HTRIdb; PMID 20610535]

Intercellular roles and location: adhesion, cell adhesion, cell surface, cell surface ligand, intracellular, plasma membrane transmembrane, receptor, transmembrane, transmembrane predicted

Target: CLSTN2
Identifier: Q9H4D0
Protein name: Calsyntenin-2